Organism: Mus musculus

Receptors in cell-cell communication lists:
1. Atp5f1b (ATP synthase F(1) complex catalytic subunit beta, mitochondrial): listed by ConnectomeDB2025; inferred from the human pair; PMID 30552345

Ligand: Tor2a
Protein name: Torsin-2A